MNXR156670: Ala-leu exchange

Reaction: Ala-Leu (MNXM1092539) [side 1] = Ala-Leu (MNXM1092539) [side 2]
Mass and charge balanced. Transport between compartments.
Compounds:
- Ala-Leu (MNXM1092539; biggM:ala_leu)

The same reaction in each source database:
- BiGG EX_ala_leu_e (Ala-leu exchange): Ala-Leu [model boundary] = Ala-Leu [extracellular]
